Reaction: PMF (MNXM01) [side 1] + (6S)-5-formyl-5,6,7,8-tetrahydrofolate (MNXM1091982) [side 1] + H2O (WATER) [side 2] = PMF (MNXM01) [side 2] + (6S)-5-formyl-5,6,7,8-tetrahydrofolate (MNXM1091982) [side 2] + H2O (WATER) [side 1]
Mass and charge balanced. Transport between compartments.
Compounds:
- PMF (MNXM01; mnx:PMF), H, charge 1, SMILES [H+]
- (6S)-5-formyl-5,6,7,8-tetrahydrofolate (MNXM1091982; chebi:57457), C20H21N7O7, charge -2, SMILES NC1=NC2=C(C(=O)N1)N(C=O)[C@@H](CNC1=CC=C(C(=O)N[C@@H](CCC(=O)[O-])C(=O)[O-])C=C1)CN2
- H2O (WATER; mnx:WATER), H2O, charge 0, SMILES [H]O[H]

The same reaction in each source database:
- BiGG: 5-Formyltetrahydrofolate [cytosol] + Hydroxide ion HO [extracellular] = Hydroxide ion HO [cytosol] + 5-Formyltetrahydrofolate [extracellular]

Names: 5-formyltetrahydrofolate transport via anion exchange

Source identifiers: BiGG 5FTHFt2
MetaNetX MNXR152706
